BDGT-0 (cpd47633) in ModelSEED biochemistry

formula C87H174O6, charge 0, mass 1316.328; SMILES CC1OCC[C@H](C)CCC[C@H](C)CCC[C@H](C)CCC[C@H](C)CC[C@@H](C)CCC[C@@H](C)CCC[C@@H](C)CCC[C@@H](C)CCO[C@H](CO)COCC[C@H](C)CCC[C@H](C)CCC[C@H](C)CCC[C@H](C)CC[C@@H](C)CCC[C@@H](C)CCC[C@@H](C)CCC[C@@H](C)CCOC1CO; InChIKey ZDIGFAZGKXXOMP-UHFFFAOYSA-N

MetaCyc CPD-25327

Formed in:
- S-Adenosyl-L-methionine + caldarcheaol <=> S-Adenosyl-homocysteine + H+ + BDGT-0 (rxn60411)
Consumed in:
- S-Adenosyl-L-methionine + BDGT-0 <=> S-Adenosyl-homocysteine + H+ + PDGT-0 (rxn57752)